A mathematical model

Component P
  values: P = 0 micromolar, V_p = 0.08 per second, k_p = 1 micromolar, IPR_3_flux = 0.72 flux
  d(P)/dtime = {IPR_3_flux - V_p * P * k_p / (k_p + P) if time <= 15; otherwise (-V_p) * P * k_p / (k_p + P)}
Component c
  values: c = 0.3 micromolar
  d(c)/dtime = J_flux - J_pump + J_leak
Component J_flux
  values: k_flux = 3 micromolar per second, b = 0.11, k_1 = 0.7 micromolar
  J_flux = k_flux * mu * h * (b + (1 - b) * c / (k_1 + c))
Component J_pump
  values: gamma = 1 micromolar per second, k_gamma = 0.27 micromolar
  J_pump = gamma * c^2 / (k_gamma^2 + c^2)
Component J_leak
  values: beta = 0.15 flux
  J_leak = beta
Component mu
  values: k_mu = 0.01 micromolar
  mu = P^3 / (k_mu^3 + P^3)
Component h
  values: h = 1, k_2 = 0.7 micromolar, tau_h = 0.2 second
  d(h)/dtime = (k_2^2 / (k_2^2 + c^2) - h) / tau_h

This is Model Status (CellML model, repository ModelEngineering/ExplorerSB).

Publication: PMID 7611375

This CellML model is the model which was used to produce the original results in the paper. The units have been checked and are consistent and this model is known to be valid CellML.
ABSTRACT: In response to mechanical stimulation of a single cell, airway epithelial cells in culture exhibit a wave of increased intracellular free Ca2+ concentration that spreads from cell to cell over a limited distance through the culture. We present a detailed analysis of the intercellular wave in a two-dimensional sheet of cells. The model is based on the hypothesis that the wave is the result of diffusion of inositol trisphosphate (IP3) from the stimulated cell. The two-dimensional model agrees well with experimental data and makes the following quantitative predictions: as the distance from the stimulated cells increases, 1) the intercellular delay increases exponentially, 2) the intracellular wave speed decreases exponentially, and 3) the arrival time increases exponentially. Furthermore, 4) a proportion of the cells at the periphery of the response will exhibit waves of decreased amplitude, 5) the intercellular membrane permeability to IP3 must be approximately 2 microns/s or greater, and 6) the ratio of the maximum concentration of IP3 in the stimulated cell to the Km of the IP3 receptor (with respect to IP3) must be approximately 300 or greater. These predictions constitute a rigorous test of the hypothesis that the intercellular Ca2+ waves are mediated by IP3 diffusion.
The original paper is cited below:
Intercellular calcium waves mediated by diffusion of inositol trisphosphate: a two-dimensional model. J. Sneyd, B.T. Wetton, A.C. Charles and M.J. Sanderson, 1995, American Journal of Physiology, 268, C1537-C1545. PubMed ID: 7611375